SynGO synapse annotation of Gabra3
GO-CAM causal activity model. Organism: Rattus norvegicus.
Rationale: Here we report on the subcellular localization of these receptors in the SCN, as revealed by an exten- sively characterized antibody to the 12/9/2017 Pim - Literal: "GABAA-receptor immunoreactivity is associated with the terminal plasma membrane and also occupies the intercellular cleft adjacent to a GABA-negative terminal (T2) D, dendrite. (b) Three GABAergic terminals (T1, T2, T3), two of which (T1, T3) express GABAA-receptor immunoreactivity associated with the terminal plasma membrane.". Experimental description: Fourteen adult rats of the Sprague-Dawley strain were used for light and electron microscopic immunocytochemical analysis of GABAA receptors in the SCN.

Annotated activities:
1. activity of Gabra3 [electron microscopy, immunodetection assay: PMID 12732237]
   occurs in: presynaptic active zone membrane (part of GABA-ergic synapse (part of hypothalamus)) [PMID 12732237]

Gene products: Gabra3